Pathway figure: Pathway of reversible protein modification reactions that involve NAD+ consumption
Paper: New players to the field of ADP-ribosylation make the final cut. Jamin D Steffen, et al. EMBO J. 2013 May 2;32(9):1205-1207. PMC3642687, F1
Text mining of the figure suggests these Homo sapiens genes: PARG, MACROD1, MACROD2

Caption: Pathway of reversible protein modification reactions that involve NAD+ consumption. Consumption of NAD+ through nicotinamide cleavage drives the catalysis of mono- and poly(ADP-ribosyl)ation of proteins by ADP-ribosyl transferases, as well as deacetylation of proteins by Sirtuins. Formation of these modifications is important to various cell signalling events such as DNA repair, chromatin remodelling, transcription, telomere homeostasis, and cell death. ADP-ribose modifications are short-lived due to the activity of hydrolase enzymes reversing the modification to yield ADP-ribose. The recently identified macrodomains C6orf130/TARG, MacroD1, and MacroD2 now fill in previously unidentified roles of ADP-ribose and PAR hydrolysis from acidic residues.
